Protoheme biosynthesis in Leptospira borgpetersenii serovar Hardjo-bovis (strain JB197)

Class: Porphyrin-containing compound metabolism

Sub-pathway: protoheme from protoporphyrin-IX
Step 1 of 1: Ferrochelatase, gene hemH (LBJ_4018), UniProt Q04NU7, EC 4.98.1.1
  heme b + 2 H(+) = protoporphyrin IX + Fe(2+) [RHEA:22584]
  Location: Cytoplasm
  Function: Catalyzes the ferrous insertion into protoporphyrin IX.
  Evidence for the pathway: by sequence model
